# Lichenin
KEGG compound C00478
Also called: Lichenan

Properties:
Formula: C6H10O5
Exact mass: 162.0528
Mol weight: 162.14

Cross-references:
CAS: 1402-10-4
PubChem: 3761
ChEBI: 6452
J-GLOBAL: J2.366.642A
